Category: JHDM1 histone demethylase
Organism: Homo sapiens
Source: UniProt family, family

Members (5):
1. KDM2A, KDM2B, KDM7A, PHF2, PHF8